Reaction: Rab1b-mantGppNHp + MICAL-3 <-> Enzyme-ligand complex (SABIO-RK)

Homo sapiens: enzyme, MICAL3 (Q7RTP6), RAB1B (Q9H0U4), MICAL3 (Q7RTP6), RAB1B (Q9H0U4). Source: Reversible phosphocholination of Rab proteins by Legionella pneumophila effector proteins (PMID 22307087).
  - MICAL-3 + Rab1b-mantGppNHp => Enzyme-ligand complex